Organism: Homo sapiens
Source: HGNC, mainclass

Members (4):
HEXA, HEXB, HEXD, OGA

Category: Hexosaminidases